Automatic matches of the figure's words to Homo sapiens gene names (unchecked): ALB, ACSL1, CPT1A, TG

Caption: Proposed sequence of events following aberrant fatty acid reabsorption at the apical surface of the proximal tubule in the setting of nephrotic syndrome. The numbers signify the order of metabolic pathway activation. ACSL1 long chain acyl-CoA synthetase-1, Alb albumin, CPTla carnitine palmitoyl transferase-la, DAG diacylglycerol, FA TP fatty acid transport protein, LC-CoA long chain fatty acyl-CoA, NEFA non-esterified fatty acid, NHE1 Na+–H+ exchanger-1, PI(4,5)P2 phosphatidylinositol 4,5-bisphosphate
Paper: Na+–H+ exchanger-1 (NHE1) regulation in kidney proximal tubule. Mark D. Parker, et al. Cell Mol Life Sci. ;72(11):2061-2074. PMC4993044, F3
Pathway figure: Proposed sequence of events following aberrant fatty acid reabsorption at the apical surface of the proximal tubule in the setting of nephrotic syndrome
